Proteomic Changes of Osteoclast Differentiation in Rheumatoid and Psoriatic Arthritis Reveal Functional Differences
Proteomic Changes of Osteoclast Differentiation in Rheumatoid and Psoriatic Arthritis Reveal Functional Differences. Orsolya Tünde Kovács, et al. Front Immunol. 2022;13:892970. PMC9289121, F8

Depiction of proteins significantly expressed in osteoclasts of RA donors. Proteins with blue frame represent proteins of ATP biosynthetic processes pathway, proteins with red frame represent proteins of regulation of T cell mediated cytotoxicity pathway. Blue filling shows downregulation of proteins in RA osteoclast samples compared to healthy ones, red filling shows upregulation of proteins.
